ELP3: innate immunity interactions
Curated in InnateDB. Organism: Homo sapiens.

- Complex of 3 interactors (physical association). mass spectrometry studies of complexes, epithelial cell, cervical cancer cell line, PMID 11714725
- ELP3 interacts with IKBKAP (physical association). anti tag coimmunoprecipitation, embryonic kidney cell line, PMID 18303054; chromatography technology, PMID 11714725; affinity chromatography technology, PMID 19834596; affinity chromatography technology, PMID 11714725; affinity chromatography technology, PMID 18303054
- IKBKAP physically interacts with ELP3 (physical interaction). affinity chromatography technology, epithelial cell, cervical cancer cell line, PMID 11714725; pull down, PMID 11818576